polyserase 2
KEGG ortholog K09630
Symbol: PRSS36
EC: 3.4.21.-

[Functional classification]
  KEGG Orthology (KO) > Brite Hierarchies > Protein families: metabolism > Peptidases and inhibitors
  Peptidases and inhibitors > Serine peptidases > Family S1: chymotrypsin family

[Genes in model organisms]
  Homo sapiens (human): PRSS36
  Mus musculus (house mouse): Prss36
  Rattus norvegicus (rat): Prss36

[References]
  Cal S et al. Human polyserase-2, a novel enzyme with three tandem serine protease domains in a single polypeptide chain. J Biol Chem 280:1953-61 (2005) doi:10.1074/jbc.M409139200
